Zfp414: innate immunity interactions
Curated in InnateDB. Organism: Mus musculus.

- Stat4 interacts with Zfp414 (transcriptional regulation; Zfp414 dna). chromatin immunoprecipitation array, CD4-positive helper T cell, PMID 19710469